UDP-N-acetyl-alpha-D-glucosamine biosynthesis in Francisella tularensis subsp. tularensis (strain FSC 198)

Class: Nucleotide-sugar biosynthesis

Sub-pathway: N-acetyl-alpha-D-glucosamine 1-phosphate from alpha-D-glucosamine 6-phosphate (route II)
Step 2 of 2: Bifunctional protein GlmU, gene glmU (FTF0387), UniProt Q14J62, EC 2.7.7.23, 2.3.1.157
  alpha-D-glucosamine 1-phosphate + acetyl-CoA = N-acetyl-alpha-D-glucosamine 1-phosphate + CoA + H(+) [RHEA:13725]
  N-acetyl-alpha-D-glucosamine 1-phosphate + UTP + H(+) = UDP-N-acetyl-alpha-D-glucosamine + diphosphate [RHEA:13509]
  Cofactors: Mg(2+)
  Location: Cytoplasm
  Evidence for the pathway: by sequence model

Sub-pathway: UDP-N-acetyl-alpha-D-glucosamine from N-acetyl-alpha-D-glucosamine 1-phosphate
Step 1 of 1: Bifunctional protein GlmU, gene glmU (FTF0387), UniProt Q14J62, EC 2.7.7.23, 2.3.1.157
  alpha-D-glucosamine 1-phosphate + acetyl-CoA = N-acetyl-alpha-D-glucosamine 1-phosphate + CoA + H(+) [RHEA:13725]
  N-acetyl-alpha-D-glucosamine 1-phosphate + UTP + H(+) = UDP-N-acetyl-alpha-D-glucosamine + diphosphate [RHEA:13509]
  Cofactors: Mg(2+)
  Location: Cytoplasm
  Evidence for the pathway: by sequence model
